Fzr1 (MGI:MGI:1926790)
Organism: Mus musculus
Type: Gene Ontology causal activity model

Annotated activities:
- Fzr1 acts causally upstream of or within lens fiber cell differentiation [mutant phenotype: PMID 17215516]
- Fzr1 acts causally upstream of or within regulation of meiotic nuclear division [direct assay: PMID 17190794]
- Fzr1 has protein binding; input Skil [physical interaction: PMID 17215516]